Causal activity model. Organism: Danio rerio.

1. activity of krit1 [mutant phenotype: PMID 37019926]
   is causally upstream of or within endocardial cell development [mutant phenotype: PMID 37019926]
Other statements:
- endocardial cell development
- krit1
- molecular_function

Gene products: krit1

Model: Endocardial cell development enabled by krit1 Drer